# Acrosome
Organism: Homo sapiens
Source: UniProt location, location

Members (73):
- ACRBP, ACRV1, ACTL7A, ACTL9, ACTRT1, ADAM15, AKAP3, ARC, CABS1, CAPN11, CCDC62, CEP131, CFAP119, CIMIP4, CLK3, CT55, DKKL1, DLD, DYNLT4, FAM170B, FAM209B, FAM220A, GLIPR1L1, GOLGA1, HYAL3, IFT20, IFT74, IL4I1, IQCF1, KIAA1210, LRGUK, LY6K, LYZL4, MORN2, MORN3, MROH2B, OSBP2, PATE4, PLA2G10, PPFIA3, PRSS37, RAB2A, RAB2B, RACGAP1, RCBTB2, SCNN1A, SEPTIN14, SLC9A8, SPACA4, SPACA7
- SPACA9, SPACDR, SPAG17, SPAG8, SPATA1, SPATA16, SPESP1, SPINK2, SSH2, SV2B, SYT8, TBC1D21, TCP11, TEX101, TEX22, TMEM210, TMPRSS12, TRIM36, TSSK1B, TSSK4, VEZT, ZPBP, ZPBP2